Curated chemical-gene interactions, Comparative Toxicogenomics Database (part 2 of 2)
Organism: Homo sapiens

- Tetrachlorodibenzodioxin inhibits the reaction [the compound results in decreased expression of LINC00052 mRNA] (PMID 26159488)
- [the compound co-treated with Tetrachlorodibenzodioxin] results in increased expression of LINC00917 mRNA (PMID 26159488)
- Tetrachlorodibenzodioxin inhibits the reaction [the compound results in decreased expression of LIPI mRNA] (PMID 26159488)
- [the compound co-treated with Tetrachlorodibenzodioxin] results in decreased expression of LRRC31 mRNA (PMID 26159488)
- the compound results in increased phosphorylation of and results in increased activity of MAP2K1 protein (PMID 15888667)
- the compound results in increased phosphorylation of and results in increased activity of MAP2K2 protein (PMID 15888667)
- 2-(2-amino-3-methoxyphenyl)-4H-1-benzopyran-4-one inhibits the reaction [the compound results in increased phosphorylation of MAPK1 protein] (PMID 32044604)
- calphostin C inhibits the reaction [the compound results in increased phosphorylation of MAPK1 protein] (PMID 15888667)
- the compound results in increased phosphorylation of and results in increased activity of MAPK1 protein (PMID 15888667, 22146149)
- geldanamycin inhibits the reaction [the compound results in increased phosphorylation of MAPK1 protein] (PMID 15888667)
- U 0126 inhibits the reaction [the compound results in increased phosphorylation of MAPK1 protein] (PMID 15888667)
- the compound results in increased phosphorylation of and results in increased activity of MAPK14 protein (PMID 22146149)
- 2-(2-amino-3-methoxyphenyl)-4H-1-benzopyran-4-one inhibits the reaction [the compound results in increased phosphorylation of MAPK3 protein] (PMID 32044604)
- calphostin C inhibits the reaction [the compound results in increased phosphorylation of MAPK3 protein] (PMID 15888667)
- the compound results in increased phosphorylation of and results in increased activity of MAPK3 protein (PMID 15888667)
- geldanamycin inhibits the reaction [the compound results in increased phosphorylation of MAPK3 protein] (PMID 15888667)
- U 0126 inhibits the reaction [the compound results in increased phosphorylation of MAPK3 protein] (PMID 15888667)
- [the compound co-treated with Tetrachlorodibenzodioxin] results in increased expression of MBL2 mRNA (PMID 26159488)
- the compound inhibits the reaction [Tetrachlorodibenzodioxin results in decreased expression of MCF2 mRNA] (PMID 26159488)
- [the compound co-treated with Tetrachlorodibenzodioxin] results in increased expression of MCM2 mRNA (PMID 26159488)
- [the compound co-treated with Tetrachlorodibenzodioxin] results in increased expression of MCM5 mRNA (PMID 26159488)
- [the compound co-treated with Tetrachlorodibenzodioxin] results in increased expression of MLLT1 mRNA (PMID 26159488)
- the compound inhibits the reaction [Tetrachlorodibenzodioxin results in decreased expression of MRC1 mRNA] (PMID 26159488)
- [the compound co-treated with Tetrachlorodibenzodioxin] results in increased expression of MYC mRNA (PMID 26159488)
- Acetylcysteine inhibits the reaction [the compound results in increased expression of NCF1 mRNA] (PMID 28273962)
- [the compound co-treated with Tetrachlorodibenzodioxin] results in increased expression of NCF2 mRNA (PMID 26159488)
- [the compound co-treated with Tetrachlorodibenzodioxin] results in increased expression of NEIL3 mRNA (PMID 26159488)
- [the compound co-treated with Zineb] results in increased activity of NFKB1 protein (PMID 17189834)
- 3-(4-methylphenylsulfonyl)-2-propenenitrile inhibits the reaction [the compound results in increased phosphorylation of NFKBIA protein] (PMID 32044604)
- 2-(4-morpholinyl)-8-phenyl-4H-1-benzopyran-4-one inhibits the reaction [the compound results in increased expression of NOS3 mRNA] (PMID 32044604)
- Acetylcysteine inhibits the reaction [the compound results in increased expression of NOS3 mRNA] (PMID 28273962)
- the compound binds to and results in increased activity of NR1I2 protein (PMID 16054614, 21115097, 33049310)
- the compound inhibits the reaction [Tetrachlorodibenzodioxin results in decreased expression of OR10R2 mRNA] (PMID 26159488)
- Tetrachlorodibenzodioxin inhibits the reaction [the compound results in increased expression of OR2T4 mRNA] (PMID 26159488)
- Tetrachlorodibenzodioxin inhibits the reaction [the compound results in decreased expression of OR2U1P mRNA] (PMID 26159488)
- the compound inhibits the reaction [Tetrachlorodibenzodioxin results in decreased expression of OR7E18P mRNA] (PMID 26159488)
- [the compound co-treated with Tetrachlorodibenzodioxin] results in increased expression of ORC1 mRNA (PMID 26159488)
- [the compound co-treated with Tetrachlorodibenzodioxin] results in decreased expression of OTC mRNA (PMID 26159488)
- [the compound co-treated with Tetrachlorodibenzodioxin] results in decreased expression of PCK2 mRNA (PMID 26159488)
- [the compound co-treated with Tetrachlorodibenzodioxin] results in decreased expression of PDE8B mRNA (PMID 26159488)
- [the compound co-treated with Tetrachlorodibenzodioxin] results in increased expression of PFKP mRNA (PMID 26159488)
- [the compound co-treated with Tetrachlorodibenzodioxin] results in increased expression of PFKP protein (PMID 36753968)
- [the compound co-treated with Tetrachlorodibenzodioxin] results in decreased expression of PGLYRP2 mRNA (PMID 26159488)
- the compound inhibits the reaction [Progesterone binds to PGR protein] (PMID 14579009)
- the compound inhibits the reaction [Progesterone results in increased expression of PGR protein] (PMID 18262749)
- ICI 164384 inhibits the reaction [the compound results in increased expression of PGR mRNA] (PMID 16242299)
- [Progesterone co-treated with the compound] results in decreased expression of PGR mRNA (PMID 9144411)
- 2-(4-morpholinyl)-8-phenyl-4H-1-benzopyran-4-one inhibits the reaction [the compound results in increased phosphorylation of PIK3R1 protein] (PMID 32044604)
- [the compound co-treated with Tetrachlorodibenzodioxin] results in decreased expression of PKLR mRNA (PMID 26159488)
- [the compound co-treated with Tetrachlorodibenzodioxin] results in decreased expression of PLA2G12B mRNA (PMID 26159488)
- [the compound co-treated with Tetrachlorodibenzodioxin] results in decreased expression of PON1 mRNA (PMID 26159488)
- the compound results in increased expression of and results in increased activity of PRMT5 protein (PMID 29054638)
- [the compound co-treated with Tetrachlorodibenzodioxin] results in increased expression of PTPRE mRNA (PMID 26159488)
- [the compound co-treated with Tetrachlorodibenzodioxin] results in increased expression of RAD51 mRNA (PMID 26159488)
- the compound results in increased phosphorylation of and results in increased activity of RAF1 protein (PMID 15888667)
- [the compound co-treated with Tetrachlorodibenzodioxin] results in decreased expression of RANBP3L mRNA (PMID 26159488)
- the compound inhibits the reaction [Tetrachlorodibenzodioxin results in decreased expression of RASGEF1B mRNA] (PMID 26159488)
- [the compound co-treated with Tetrachlorodibenzodioxin] results in increased expression of RIBC2 mRNA (PMID 26159488)
- the compound results in increased expression of and affects the localization of ROCK1 protein (PMID 22677888)
- [the compound co-treated with Tetrachlorodibenzodioxin] results in decreased expression of RORC mRNA (PMID 26159488)
- the compound inhibits the reaction [Tetrachlorodibenzodioxin results in increased expression of S100A8 mRNA] (PMID 26159488)
- [the compound co-treated with Tetrachlorodibenzodioxin] results in decreased expression of SCGN mRNA (PMID 26159488)
- the compound inhibits the reaction [Tetrachlorodibenzodioxin results in increased expression of SCN1A mRNA] (PMID 26159488)
- the compound inhibits the reaction [Tetrachlorodibenzodioxin results in decreased expression of SDS mRNA] (PMID 26159488)
- Tetrachlorodibenzodioxin inhibits the reaction [the compound results in increased expression of SDS mRNA] (PMID 26159488)
- [the compound co-treated with Tetrachlorodibenzodioxin] results in increased expression of SEC14L4 mRNA (PMID 26159488)
- [the compound co-treated with Tetrachlorodibenzodioxin] results in decreased expression of SELENBP1 mRNA (PMID 26159488)
- [the compound co-treated with Tetrachlorodibenzodioxin] results in increased expression of SERPINB2 mRNA (PMID 26159488)
- Tetrachlorodibenzodioxin inhibits the reaction [the compound results in increased expression of SFRP4 mRNA] (PMID 26159488)
- [the compound co-treated with Tetrachlorodibenzodioxin] results in decreased expression of SLC10A5 mRNA (PMID 26159488)
- the compound inhibits the reaction [Tetrachlorodibenzodioxin results in decreased expression of SLC16A12 mRNA] (PMID 26159488)
- [the compound co-treated with Tetrachlorodibenzodioxin] results in decreased expression of SLC17A4 mRNA (PMID 26159488)
- [the compound co-treated with Tetrachlorodibenzodioxin] results in decreased expression of SLC22A10 mRNA (PMID 26159488)
- the compound inhibits the reaction [Tetrachlorodibenzodioxin results in decreased expression of SLC22A3 mRNA] (PMID 26159488)
- [the compound co-treated with Tetrachlorodibenzodioxin] results in decreased expression of SLC22A7 mRNA (PMID 26159488)
- [the compound co-treated with Tetrachlorodibenzodioxin] results in decreased expression of SLC2A2 mRNA (PMID 26159488)
- the compound promotes the reaction [Tetrachlorodibenzodioxin results in decreased expression of SLC2A2 mRNA] (PMID 31520823)
- Tetrachlorodibenzodioxin promotes the reaction [the compound results in decreased expression of SLC2A2 mRNA] (PMID 31520823)
- [the compound co-treated with Tetrachlorodibenzodioxin] results in decreased expression of SLC38A3 mRNA (PMID 26159488)
- [the compound co-treated with Tetrachlorodibenzodioxin] results in decreased expression of SLC38A4 mRNA (PMID 26159488)
- [the compound co-treated with Tetrachlorodibenzodioxin] results in decreased expression of SLC5A9 mRNA (PMID 26159488)
- [the compound co-treated with Tetrachlorodibenzodioxin] results in increased expression of SLC7A11 mRNA (PMID 26159488)
- [the compound co-treated with Tetrachlorodibenzodioxin] results in increased expression of SLC9A9 mRNA (PMID 26159488)
- [the compound co-treated with Tetrachlorodibenzodioxin] results in decreased expression of SLCO1B1 mRNA (PMID 26159488)
- [the compound co-treated with Tetrachlorodibenzodioxin] results in decreased expression of SLCO1B7 mRNA (PMID 26159488)
- the compound results in decreased expression of and results in decreased phosphorylation of SMAD2 protein (PMID 36513242)
- the compound results in increased expression of and results in increased phosphorylation of SMAD2 protein (PMID 32413665)
- LY2109761 inhibits the reaction [the compound results in increased expression of and results in increased phosphorylation of SMAD2 protein] (PMID 32413665)
- LY2109761 inhibits the reaction [the compound results in increased phosphorylation of SMAD2 protein] (PMID 34856488)
- the compound results in increased expression of and results in increased phosphorylation of SMAD3 protein (PMID 36513242)
- LY2109761 inhibits the reaction [the compound results in increased phosphorylation of SMAD3 protein] (PMID 34856488)
- LY2109761 inhibits the reaction [the compound results in decreased expression of SMAD7 protein] (PMID 34856488)
- LY2109761 inhibits the reaction [the compound results in increased expression of SNAI2 protein] (PMID 32413665)
- 2-(2-amino-3-methoxyphenyl)-4H-1-benzopyran-4-one promotes the reaction [the compound results in increased expression of and results in increased phosphorylation of SRC protein] (PMID 32044604)
- the compound results in increased expression of and results in increased phosphorylation of SRC protein (PMID 32044604)
- [the compound co-treated with Tetrachlorodibenzodioxin] results in increased expression of SRXN1 mRNA (PMID 26159488)
- [the compound co-treated with Tetrachlorodibenzodioxin] results in increased expression of SSH1 mRNA (PMID 26159488)
- [the compound co-treated with Tetrachlorodibenzodioxin] results in decreased expression of SSMEM1 mRNA (PMID 26159488)
- [the compound co-treated with Tetrachlorodibenzodioxin] results in increased expression of STC2 mRNA (PMID 26159488)
- [the compound co-treated with Tetrachlorodibenzodioxin] results in decreased expression of SULT1E1 mRNA (PMID 26159488)
- [the compound co-treated with Tetrachlorodibenzodioxin] results in decreased expression of SULT2A1 mRNA (PMID 26159488)
- [the compound co-treated with Tetrachlorodibenzodioxin] results in increased expression of TENT5C mRNA (PMID 26159488)
- ICI 164384 inhibits the reaction [the compound results in increased expression of TFF1 mRNA] (PMID 16242299)
- the compound inhibits the reaction [Tetrachlorodibenzodioxin results in increased expression of TRPV6 mRNA] (PMID 26159488)
- LY2109761 inhibits the reaction [the compound results in increased expression of TWIST1 protein] (PMID 32413665)
- the compound inhibits the reaction [Tetrachlorodibenzodioxin results in increased expression of UBE2U mRNA] (PMID 26159488)
- [the compound co-treated with Atrazine] results in increased expression of UGT1A1 mRNA (PMID 24343343)
- [the compound co-treated with Chlorpyrifos co-treated with Atrazine] results in increased expression of UGT1A1 mRNA (PMID 24343343)
- [the compound co-treated with Chlorpyrifos] results in increased expression of UGT1A1 mRNA (PMID 24343343)
- [the compound co-treated with Tetrachlorodibenzodioxin] results in decreased expression of UGT2B17 mRNA (PMID 26159488)
- [the compound co-treated with Tetrachlorodibenzodioxin] results in increased expression of VDR mRNA (PMID 26159488)
- LY2109761 inhibits the reaction [the compound results in increased expression of VIM protein] (PMID 32413665)
- [the compound co-treated with Tetrachlorodibenzodioxin] results in increased expression of WDR76 mRNA (PMID 26159488)
- [the compound co-treated with Tetrachlorodibenzodioxin] results in increased expression of XRCC2 mRNA (PMID 26159488)
- LY2109761 inhibits the reaction [the compound results in increased expression of ZEB2 protein] (PMID 32413665)

Effects on cell and tissue processes:
- the compound results in decreased actin cytoskeleton organization, in Human Umbilical Vein Endothelial Cells (PMID 30090376)
- the compound promotes the reaction [Zineb results in increased apoptotic process], in Neurons, Cell Line, Tumor (PMID 17309119)
- the compound results in increased apoptotic process, in Human Umbilical Vein Endothelial Cells (PMID 26714676, 28161397)
- the compound results in increased apoptotic process, in Neurons, Cell Line, Tumor (PMID 17309119)
- the compound results in increased apoptotic process, in K562 Cells (PMID 29705383)
- MIR22 mRNA affects the reaction [the compound results in increased apoptotic process], in Human Umbilical Vein Endothelial Cells (PMID 28161397)
- Zineb promotes the reaction [the compound results in increased apoptotic process], in Neurons, Cell Line, Tumor (PMID 17309119)
- the compound results in increased cell chemotaxis, in Prostate, Cell Line, Tumor (PMID 32413665)
- the compound results in increased cell chemotaxis, in Human Umbilical Vein Endothelial Cells (PMID 32044604)
- LY2109761 inhibits the reaction [the compound results in increased cell chemotaxis], in Prostate, Cell Line, Tumor (PMID 32413665)
- N-(N-(3,5-difluorophenacetyl)alanyl)phenylglycine tert-butyl ester inhibits the reaction [the compound results in increased cell chemotaxis], in Prostate, Cell Line, Tumor (PMID 32413665)
- the compound results in decreased cell growth, in K562 Cells (PMID 29705383)
- the compound promotes the reaction [Methoxychlor results in decreased cell population proliferation], in Liver, Stem Cells, Cell Line (PMID 24832206)
- the compound results in decreased cell population proliferation, in Liver, Stem Cells, Cell Line (PMID 24832206)
- the compound results in decreased cell population proliferation, in Hep G2 Cells (PMID 24832206)
- the compound results in decreased cell population proliferation, in Human Umbilical Vein Endothelial Cells (PMID 26714676)
- the compound results in decreased cell population proliferation, in K562 Cells (PMID 29705383)
- the compound results in increased cell population proliferation, in Kidney, Mesangial Cells (PMID 34856488)
- [Methoxychlor co-treated with the compound] results in decreased cell population proliferation, in Hep G2 Cells (PMID 24832206)
- Methoxychlor promotes the reaction [the compound results in decreased cell population proliferation], in Liver, Stem Cells, Cell Line (PMID 24832206)
- the compound results in increased cellular response to DNA damage stimulus, in K562 Cells (PMID 29705383)
- the compound results in decreased cytoplasm protein quality control by the ubiquitin-proteasome system, in Cell Line, Tumor (PMID 23988235)
- Acetylcysteine inhibits the reaction [[the compound results in increased detection of oxidative stress] which results in increased abundance of Malondialdehyde], in Kidney, Mesangial Cells (PMID 34856488)
- the compound results in increased detection of oxidative stress, in Kidney, Mesangial Cells (PMID 34856488)
- [the compound results in increased detection of oxidative stress] which results in increased abundance of Malondialdehyde, in Kidney, Mesangial Cells (PMID 34856488)
- the compound affects DNA methylation on cytosine within a CG sequence, in MCF-7 Cells (PMID 29054638)
- the compound results in increased glucose metabolic process, in Hepatocytes, Cell Line, Tumor (PMID 31520823)
- [the compound results in increased glucose metabolic process] which results in decreased abundance of Glycogen, in Hepatocytes, Cell Line, Tumor (PMID 31520823)
- [the compound results in increased glucose metabolic process] which results in decreased oxidation of and results in decreased abundance of Glucose, in Hepatocytes, Cell Line, Tumor (PMID 31520823)
- Tetrachlorodibenzodioxin promotes the reaction [the compound results in increased glucose metabolic process], in Hepatocytes, Cell Line, Tumor (PMID 31520823)
- Tetrachlorodibenzodioxin promotes the reaction [[the compound results in increased glucose metabolic process] which results in decreased abundance of Glucose], in Hepatocytes, Cell Line, Tumor (PMID 31520823)
- the compound results in increased histone deacetylase activity, in MCF-7 Cells (PMID 29054638)
- [the compound results in increased expression of and results in increased activity of PRMT5 protein] which results in increased histone H4-R3 methylation, in MCF-7 Cells (PMID 29054638)
- Acetylcysteine inhibits the reaction [[the compound affects lipid catabolic process] which results in increased abundance of Malondialdehyde], in Human Umbilical Vein Endothelial Cells (PMID 32044604)
- the compound affects lipid catabolic process, in Human Umbilical Vein Endothelial Cells (PMID 32044604)
- [the compound affects lipid catabolic process] which results in increased abundance of Malondialdehyde, in Human Umbilical Vein Endothelial Cells (PMID 32044604)
- the compound metabolite results in increased lipid oxidation, in Neural Stem Cells, Cell Line, Tumor (PMID 25363902)
- [the compound metabolite results in increased lipid oxidation] which results in increased abundance of Lipid Peroxides, in Neural Stem Cells, Cell Line, Tumor (PMID 25363902)
- the compound results in increased lipid oxidation, in Neural Stem Cells, Cell Line, Tumor (PMID 25363902)
- [the compound results in increased lipid oxidation] which results in increased abundance of Lipid Peroxides, in Neural Stem Cells, Cell Line, Tumor (PMID 25363902)
- the compound results in increased micronucleus organization, in K562 Cells (PMID 29705383)
- the compound results in increased negative regulation of mitochondrial membrane potential, in Kidney Tubules, Proximal, Epithelial Cells, Cell Line (PMID 36513242)
- the compound results in increased negative regulation of mitotic cell cycle, in Human Umbilical Vein Endothelial Cells (PMID 26714676)
- the compound results in increased negative regulation of mitotic cell cycle, in K562 Cells (PMID 29705383)
- the compound results in increased negative regulation of stress fiber assembly, in Human Umbilical Vein Endothelial Cells (PMID 28108160)
- Acetylcysteine inhibits the reaction [the compound results in decreased nitric oxide biosynthetic process], in Human Umbilical Vein Endothelial Cells, Cells, Cultured (PMID 28273962)
- the compound results in decreased nitric oxide biosynthetic process, in Human Umbilical Vein Endothelial Cells, Cells, Cultured (PMID 28273962)
- the compound affects nitric oxide metabolic process, in Human Umbilical Vein Endothelial Cells (PMID 32044604)
- [the compound affects nitric oxide metabolic process] which results in decreased abundance of Nitric Oxide, in Human Umbilical Vein Endothelial Cells (PMID 32044604)
- the compound inhibits the reaction [CGA protein results in increased oocyte maturation], in Oocytes (PMID 30266436)
- ACE2 protein inhibits the reaction [the compound results in increased positive regulation of apoptotic process], in Kidney Tubules, Proximal, Epithelial Cells, Cell Line (PMID 36513242)
- the compound results in increased positive regulation of apoptotic process, in Human Umbilical Vein Endothelial Cells (PMID 30090376)
- the compound results in increased positive regulation of apoptotic process, in Kidney Tubules, Proximal, Epithelial Cells, Cell Line (PMID 36513242)
- the compound metabolite results in increased positive regulation of cell death, in Neural Stem Cells, Cell Line, Tumor (PMID 25363902)
- the compound results in increased positive regulation of cell death, in Neural Stem Cells, Cell Line, Tumor (PMID 25363902)
- the compound results in increased positive regulation of cell death, in Hep G2 Cells (PMID 26615145)
- the compound results in increased positive regulation of cell death, in Trophoblasts, Cells, Cultured (PMID 40434365)
- the compound results in increased positive regulation of cell population proliferation, in MCF-7 Cells (PMID 29054638)
- the compound results in decreased positive regulation of establishment of endothelial barrier, in Human Umbilical Vein Endothelial Cells (PMID 28108160)
- the compound results in decreased positive regulation of focal adhesion assembly, in Human Umbilical Vein Endothelial Cells (PMID 28108160)
- [the compound results in increased expression of and results in increased activity of EZH2 protein] which results in increased positive regulation of histone H3-K27 trimethylation, in MCF-7 Cells (PMID 29054638)
- the compound results in increased positive regulation of intracellular estrogen receptor signaling pathway, in Ovary, Cell Line, Tumor (PMID 26139245)
- the compound metabolite results in increased positive regulation of reactive oxygen species biosynthetic process, in Neural Stem Cells, Cell Line, Tumor (PMID 25363902)
- the compound results in increased positive regulation of reactive oxygen species biosynthetic process, in Neural Stem Cells, Cell Line, Tumor (PMID 25363902)
- the compound metabolite results in decreased positive regulation of superoxide dismutase activity, in Neural Stem Cells, Cell Line, Tumor (PMID 25363902)
- the compound results in decreased positive regulation of superoxide dismutase activity, in Neural Stem Cells, Cell Line, Tumor (PMID 25363902)
- the compound inhibits the reaction [SUMO1 protein results in increased protein sumoylation], in Hep G2 Cells (PMID 30426790)
- Acetylcysteine inhibits the reaction [the compound results in increased reactive oxygen species biosynthetic process], in Human Umbilical Vein Endothelial Cells, Cells, Cultured (PMID 28273962)
- the compound results in increased reactive oxygen species biosynthetic process, in Human Umbilical Vein Endothelial Cells, Cells, Cultured (PMID 28273962)
- Acetylcysteine inhibits the reaction [[the compound affects reactive oxygen species metabolic process] which results in increased abundance of Reactive Oxygen Species], in Human Umbilical Vein Endothelial Cells, Intracellular Space (PMID 32044604)
- the compound affects reactive oxygen species metabolic process, in Human Umbilical Vein Endothelial Cells, Intracellular Space (PMID 32044604)
- [the compound affects reactive oxygen species metabolic process] which results in increased abundance of Reactive Oxygen Species, in Human Umbilical Vein Endothelial Cells, Intracellular Space (PMID 32044604)
- the compound results in increased regulation of cell cycle, in Human Umbilical Vein Endothelial Cells (PMID 30090376)
- the compound affects regulation of mitochondrial membrane potential, in Human Umbilical Vein Endothelial Cells (PMID 26714676)
- the compound results in increased release of cytochrome c from mitochondria, in Human Umbilical Vein Endothelial Cells (PMID 26714676)
- Acetylcysteine inhibits the reaction [the compound results in decreased superoxide dismutase activity], in Human Umbilical Vein Endothelial Cells (PMID 32044604)
- Acetylcysteine inhibits the reaction [the compound results in decreased superoxide dismutase activity], in Kidney, Mesangial Cells (PMID 34856488)
- the compound results in decreased superoxide dismutase activity, in Human Umbilical Vein Endothelial Cells (PMID 32044604)
- the compound results in decreased superoxide dismutase activity, in Kidney, Mesangial Cells (PMID 34856488)
- 2-(4-morpholinyl)-8-phenyl-4H-1-benzopyran-4-one inhibits the reaction [the compound results in increased wound healing, spreading of cells], in Human Umbilical Vein Endothelial Cells (PMID 32044604)
- 3-(4-methylphenylsulfonyl)-2-propenenitrile inhibits the reaction [the compound results in increased wound healing, spreading of cells], in Human Umbilical Vein Endothelial Cells (PMID 32044604)
- the compound results in increased wound healing, spreading of cells, in Prostate, Cell Line, Tumor (PMID 32413665)
- the compound results in increased wound healing, spreading of cells, in Human Umbilical Vein Endothelial Cells (PMID 32044604)
- LY2109761 inhibits the reaction [the compound results in increased wound healing, spreading of cells], in Prostate, Cell Line, Tumor (PMID 32413665)
- N-(N-(3,5-difluorophenacetyl)alanyl)phenylglycine tert-butyl ester inhibits the reaction [the compound results in increased wound healing, spreading of cells], in Prostate, Cell Line, Tumor (PMID 32413665)

Compound: Endosulfan (MeSH D004726)
